Target: hsa-miR-371-5p
Organism: Homo sapiens
Identifier: MIMAT0004687

Regulation collected from pathway and interaction resources:
1. CTNNB1 (Catenin beta-1) induces transcription of hsa-miR-371-5p [TransmiR; PMID 22020335]
2. LEF1 (Lymphoid enhancer-binding factor 1) induces transcription of hsa-miR-371-5p [TransmiR; PMID 22020335]
3. MYC (Myc proto-oncogene protein) induces transcription of hsa-miR-371-5p [TransmiR; PMID 21059911]
4. SOX17 (Transcription factor SOX-17) induces transcription of hsa-miR-371-5p [TransmiR; PMID 25868860]
5. TWIST1 (Twist-related protein 1) induces transcription of hsa-miR-371-5p [TransmiR; PMID 26196741]